A compound

## Properties
  Formula: H2O2
  Exact mass: 34.0055
  Mol weight: 34.01

## Reactions
  2 this compound <=> Oxygen + 2 H2O (R00009, EC 1.11.1.21, 1.11.1.6)
  2 Manganese(2+) + this compound + 2 H+ <=> 2 Manganese(3+) + 2 H2O (R00011, EC 1.11.1.13, 1.11.1.16)
  this compound + 2 Ferrocytochrome c <=> 2 Ferricytochrome c + 2 H2O (R00017, EC 1.11.1.5)
  Thiamine + Oxygen <=> this compound + Thiamine aldehyde (R00033, EC 1.1.3.23)
  this compound + Alkane + Hydrochloric acid <=> RCl + 2 H2O (R00052, EC 1.11.1.10)
  Oxygen + 2 R'C(R)SH <=> R'C(R)S-S(R)CR' + this compound (R00057, EC 1.8.3.2)
  Hydantoin-5-propionate + this compound <=> 4-Imidazolone-5-propanoate + Oxygen + H2O (R00069, EC 1.17.3.2, 1.14.13.-)
  Thiamine aldehyde + Oxygen + H2O <=> this compound + Thiamine acetic acid (R00072, EC 1.1.3.23)
  this compound + NADH + H+ <=> NAD+ + 2 H2O (R00090, EC 1.11.1.1)
  this compound + NADPH + H+ <=> NADP+ + 2 H2O (R00113, EC 1.11.1.2)
  Oxygen + 2 Glutathione <=> Glutathione disulfide + this compound (R00120, EC 1.8.3.3)
  Pyruvate + Orthophosphate + Oxygen <=> Acetyl phosphate + this compound + CO2 (R00207, EC 1.2.3.3)
  Pyruvate + CoA + Oxygen <=> this compound + Acetyl-CoA + CO2 (R00211, EC 1.2.3.6)
  L-Glutamate + Oxygen + H2O <=> 2-Oxoglutarate + Ammonia + this compound (R00250, EC 1.4.3.11)
  Oxalate + Oxygen <=> this compound + 2 CO2 (R00273, EC 1.2.3.4)
  this compound + 2 Glutathione <=> Glutathione disulfide + 2 H2O (R00274, EC 1.11.1.9)
  2 Superoxide + 2 H+ <=> this compound + Oxygen (R00275, EC 1.15.1.1)
  Pyridoxamine phosphate + H2O + Oxygen <=> Pyridoxal phosphate + Ammonia + this compound (R00277, EC 1.4.3.5)
  Pyridoxine phosphate + Oxygen <=> this compound + Pyridoxal phosphate (R00278, EC 1.4.3.5)
  D-Glutamate + H2O + Oxygen <=> 2-Oxoglutarate + Ammonia + this compound (R00279, EC 1.4.3.15, 1.4.3.7)
  D-Glucose + Oxygen <=> 2-Dehydro-D-glucose + this compound (R00302, EC 1.1.3.10)
  L-Aspartate + H2O + Oxygen <=> Oxaloacetate + Ammonia + this compound (R00357, EC 1.4.3.16, 1.4.3.2)
  D-Aspartate + H2O + Oxygen <=> Oxaloacetate + Ammonia + this compound (R00359, EC 1.4.3.1, 1.4.3.15)
  (S)-Malate + Oxygen <=> Oxaloacetate + this compound (R00360, EC 1.1.5.4)
  Glycine + H2O + Oxygen <=> Glyoxylate + Ammonia + this compound (R00366, EC 1.4.3.19, 1.4.3.3)
  Acyl-CoA + Oxygen <=> trans-2,3-Dehydroacyl-CoA + this compound (R00388, EC 1.3.3.6)
  L-Lysine + Oxygen + H2O <=> 6-Amino-2-oxohexanoate + Ammonia + this compound (R00447, EC 1.4.3.14)
  Glyoxylate + Oxygen + H2O <=> Oxalate + this compound (R00466, EC 1.2.3.5)
  Glycolate + Oxygen <=> Glyoxylate + this compound (R00475, EC 1.1.3.15)
  L-Aspartate + Oxygen <=> Iminoaspartate + this compound (R00481, EC 1.4.3.16)
  Sulfite + Oxygen + H2O <=> Sulfate + this compound (R00533, EC 1.8.3.1)
  Methanol + this compound <=> Formaldehyde + 2 H2O (R00602, EC 1.11.1.21, 1.11.1.6)
  Methanol + Oxygen <=> Formaldehyde + this compound (R00608, EC 1.1.3.13)
  Sarcosine + H2O + Oxygen <=> Glycine + Formaldehyde + this compound (R00610, EC 1.5.3.1)
  N6-Methyl-L-lysine + H2O + Oxygen <=> L-Lysine + Formaldehyde + this compound (R00612, EC 1.5.3.4)
  Aldehyde + Oxygen + H2O <=> Carboxylate + this compound (R00635, EC 1.2.3.1)
  Primary alcohol + Oxygen <=> Aldehyde + this compound (R00637, EC 1.1.3.13)
  L-Galactono-1,4-lactone + Oxygen <=> Ascorbate + this compound (R00643, EC 1.3.3.12)
  Ascorbate + this compound <=> Dehydroascorbate + 2 H2O (R00644, EC 1.11.1.11)
  L-Methionine + H2O + Oxygen <=> 4-Methylthio-2-oxobutanoic acid + Ammonia + this compound (R00648, EC 1.4.3.2)
  L-Tryptophan + H2O + Oxygen <=> Indolepyruvate + Ammonia + this compound (R00677, EC 1.4.3.2)
  L-Phenylalanine + H2O + Oxygen <=> Phenylpyruvate + Ammonia + this compound (R00689, EC 1.4.3.2)
  L-Tyrosine + H2O + Oxygen <=> 3-(4-Hydroxyphenyl)pyruvate + Ammonia + this compound (R00729, EC 1.4.3.2)
  Nitrite + Acetaldehyde + this compound <=> Nitroethane + Oxygen + H2O (R00799, EC 1.7.3.1)
  sn-Glycerol 3-phosphate + Oxygen <=> Glycerone phosphate + this compound (R00846, EC 1.1.3.21)
  5,6-Dihydrouracil + Oxygen <=> Uracil + this compound (R00975, EC 1.3.3.7)
  2-Oxobutanoate + Orthophosphate + Oxygen <=> Propanoyl phosphate + CO2 + this compound (R00993, EC 1.2.3.-)
  Choline + Oxygen <=> Betaine aldehyde + this compound (R01022, EC 1.1.3.17)
  D-Galactose + Oxygen + H2O <=> D-Galactonate + this compound (R01098, EC 1.1.3.9)
  D-Galactose + Oxygen <=> D-galacto-Hexodialdose + this compound (R01099, EC 1.1.3.9)
  Putrescine + Oxygen + H2O <=> 4-Aminobutyraldehyde + Ammonia + this compound (R01151, EC 1.4.3.10, 1.4.3.22)
  N-Acetyl-D-glucosamine + Oxygen + H2O <=> N-Acetyl-D-glucosaminate + this compound (R01203, EC 1.1.3.29)
  L-Amino acid + H2O + Oxygen <=> 2-Oxo acid + Ammonia + this compound (R01259, EC 1.4.3.2)
  N-Methyl-L-amino acid + H2O + Oxygen <=> L-Amino acid + Formaldehyde + this compound (R01264, EC 1.5.3.2)
  D-Amino acid + H2O + Oxygen <=> 2-Oxo acid + Ammonia + this compound (R01340, EC 1.4.3.3)
  (S)-2-Hydroxyacid + Oxygen <=> 2-Oxo acid + this compound (R01341, EC 1.1.3.15)
  Cellobiose + Oxygen <=> Cellobiono-1,5-lactone + this compound (R01442, EC 1.1.99.18)
  Cholesterol + Oxygen <=> Cholest-4-en-3-one + this compound (R01459, EC 1.1.3.6)
  Ethanolamine + H2O + Oxygen <=> Glycolaldehyde + Ammonia + this compound (R01469, EC 1.4.3.8)
  Aromatic aldehyde + Oxygen + H2O <=> Aromatic acid + this compound (R01489, EC 1.2.3.9)
  Aromatic primary alcohol + Oxygen <=> Aromatic aldehyde + this compound (R01491, EC 1.1.3.7)
  beta-D-Glucose + Oxygen <=> D-Glucono-1,5-lactone + this compound (R01522, EC 1.1.3.4, 1.1.3.5)
  N,N-Dimethylglycine + Tetrahydrofolate + Oxygen <=> Sarcosine + 5,10-Methylenetetrahydrofolate + this compound (R01564, EC 1.5.3.10)
  3-Oxopropanoate + Nitrite + this compound <=> 3-aci-Nitropropanoate + Oxygen + H2O (R01609, EC 1.7.3.5)
  L-Sorbose + Oxygen <=> 5-Dehydro-D-fructose + this compound (R01695, EC 1.1.3.11)
  Hexadecanoic acid + 2 this compound <=> Pentadecanal + CO2 + 3 H2O (R01703, EC 1.11.1.3)
  Pyridoxal + Oxygen + H2O <=> 4-Pyridoxate + this compound (R01709, EC 1.2.3.1, 1.2.3.8)
  Pyridoxamine + H2O + Oxygen <=> Pyridoxal + Ammonia + this compound (R01710, EC 1.4.3.5)
  Pyridoxine + Oxygen <=> Pyridoxal + this compound (R01711, EC 1.1.3.12, 1.4.3.5)
  Hypoxanthine + Oxygen + H2O <=> Xanthine + this compound (R01769, EC 1.17.3.2)
  Methanethiol + Oxygen + H2O <=> Hydrogen sulfide + Formaldehyde + this compound (R01851, EC 1.8.3.4)
  RCH2NH2 + H2O + Oxygen <=> Aldehyde + Ammonia + this compound (R01853, EC 1.4.3.21)
  Pyridoxine + Oxygen <=> Isopyridoxal + this compound (R01910, EC 1.1.99.9)
  Spermidine + Oxygen + H2O <=> 1,3-Diaminopropane + 4-Aminobutyraldehyde + this compound (R01914, EC 1.5.3.14, 1.5.99.6)
  D-Glucosamine + Oxygen + H2O <=> 2-Amino-2-deoxy-D-gluconate + this compound (R01962, EC 1.1.3.-)
  Urate + Oxygen + H2O <=> 5-Hydroxyisourate + this compound (R02106, EC 1.7.3.3)
  Xanthine + H2O + Oxygen <=> Urate + this compound (R02107, EC 1.17.3.2)
  Retinal + Oxygen + H2O <=> Retinoate + this compound (R02125, EC 1.2.3.1)
  Thiamine + 2 Oxygen + H2O <=> Thiamine acetic acid + 2 this compound (R02132, EC 1.1.3.23)
  Histamine + Oxygen + H2O <=> Imidazole-4-acetaldehyde + Ammonia + this compound (R02150, EC 1.4.3.22)
  Tryptamine + H2O + Oxygen <=> Indole-3-acetaldehyde + Ammonia + this compound (R02173, EC 1.4.3.22, 1.4.3.4)
  L-Isoleucine + H2O + Oxygen <=> (S)-3-Methyl-2-oxopentanoic acid + Ammonia + this compound (R02197, EC 1.4.3.2)
  L-Pipecolate + Oxygen <=> (S)-2,3,4,5-Tetrahydropyridine-2-carboxylate + this compound (R02204, EC 1.5.3.7)
  Cyclohexylamine + Oxygen + H2O <=> Cyclohexanone + this compound + Ammonia (R02233, EC 1.4.3.12)
  Secondary alcohol + Oxygen <=> Ketone + this compound (R02277, EC 1.1.3.18)
  Ecdysone + Oxygen <=> 3-Dehydroecdysone + this compound (R02373, EC 1.1.3.16)
  Tyramine + H2O + Oxygen <=> 4-Hydroxyphenylacetaldehyde + Ammonia + this compound (R02382, EC 1.4.3.21, 1.4.3.4)
  D-Ornithine + H2O + Oxygen <=> 5-Amino-2-oxopentanoic acid + Ammonia + this compound (R02457, EC 1.4.3.3)
  Aminoacetone + H2O + Oxygen <=> Methylglyoxal + Ammonia + this compound (R02529, EC 1.4.3.21, 1.4.3.4)
  L-Noradrenaline + H2O + Oxygen <=> 3,4-Dihydroxymandelaldehyde + Ammonia + this compound (R02532, EC 1.4.3.4)
  Phenethylamine + Oxygen + H2O <=> Phenylacetaldehyde + Ammonia + this compound (R02613, EC 1.4.3.21, 1.4.3.4)
  2,5-Dihydroxybenzoate + this compound <=> Gentisate aldehyde + Oxygen + H2O (R02657, EC 1.2.3.1)
  3-Hydroxyanthranilate + Oxygen <=> 6-Imino-5-oxocyclohexa-1,3-dienecarboxylate + this compound (R02666, EC 1.10.3.5)
  2 3-Hydroxyanthranilate + 4 Oxygen <=> Cinnavalininate + 2 Superoxide + 2 this compound + 2 H+ (R02670, EC 1.11.1.21, 1.11.1.6)
  (S)-4-Hydroxymandelate + Oxygen <=> 4-Hydroxybenzaldehyde + this compound + CO2 (R02673, EC 1.1.3.19)
  Indole-3-acetaldehyde + Oxygen + H2O <=> Indole-3-acetate + this compound (R02681, EC 1.2.3.7)
  D-Arabinono-1,4-lactone + Oxygen <=> Dehydro-D-arabinono-1,4-lactone + this compound (R02715, EC 1.1.3.37)
  2 Iodide + this compound + 2 H+ <=> Iodine + 2 H2O (R02810, EC 1.11.1.8)
  Vanillyl alcohol + Oxygen <=> 4-Hydroxy-3-methoxy-benzaldehyde + this compound (R02877, EC 1.1.3.38)
  (S)-Canadine + 2 Oxygen + H+ <=> Berberine + 2 this compound (R02880, EC 1.3.3.8)
  D-Proline + Oxygen <=> 1-Pyrroline-2-carboxylate + this compound (R02894, EC 1.4.3.3)
  Serotonin + H2O + Oxygen <=> 5-Hydroxyindoleacetaldehyde + Ammonia + this compound (R02908, EC 1.4.3.4)
  L-Adrenaline + H2O + Oxygen <=> 3,4-Dihydroxymandelaldehyde + Methylamine + this compound (R02919, EC 1.4.3.4)
  D-Arginine + H2O + Oxygen <=> 5-Guanidino-2-oxopentanoate + Ammonia + this compound (R02923, EC 1.4.3.3)
  Polyvinyl alcohol + Oxygen <=> Oxidized polyvinyl alcohol + this compound (R03135, EC 1.1.3.30)
  1,3-Diaminopropane + Oxygen + H2O <=> 3-Aminopropanal + Ammonia + this compound (R03139, EC 1.4.3.21, 1.4.3.22)
  L-Gulono-1,4-lactone + Oxygen <=> L-xylo-Hexulonolactone + this compound (R03184, EC 1.1.3.8)
  (S)-6-Hydroxynicotine + H2O + Oxygen <=> 6-Hydroxypseudooxynicotine + this compound (R03202, EC 1.5.3.5)
  2 3,5-Diiodo-L-tyrosine + this compound <=> Thyroxine + Dehydroalanine + 2 H2O (R03208, EC 1.11.1.8)
  Protoporphyrinogen IX + 3 Oxygen <=> Protoporphyrin + 3 this compound (R03222, EC 1.3.3.4)
  Reduced acceptor + this compound <=> Acceptor + 2 H2O (R03532, EC 1.11.1.21, 1.11.1.7)
  Isocorypalmine + 2 Oxygen <=> Columbamine + 2 this compound (R03722, EC 1.3.3.8)
  Rifamycin B + Oxygen <=> Rifamycin O + this compound (R03736, EC 1.10.3.6)
  (S)-Reticuline + Oxygen <=> (S)-Scoulerine + this compound (R03831, EC 1.21.3.3)
  Methylmalonate + this compound <=> (S)-Methylmalonate semialdehyde + Oxygen + H2O (R03871, EC 1.2.3.1)
  N1-Acetylspermine + Oxygen + H2O <=> Spermidine + 3-Acetamidopropanal + this compound (R03899, EC 1.5.3.13, 1.5.3.17)
  3-Iodo-L-tyrosine + 3,5-Diiodo-L-tyrosine + this compound <=> Triiodothyronine + Dehydroalanine + 2 H2O (R03953, EC 1.11.1.8)
  N-Acetylputrescine + H2O + Oxygen <=> N4-Acetylaminobutanal + Ammonia + this compound (R04025, EC 1.4.3.4)
  N-Methylputrescine + Oxygen + H+ <=> 1-Methylpyrrolinium + this compound + Ammonia (R04027, EC 1.4.3.21)
  2-Dehydro-D-glucose + Oxygen <=> 2-Dehydro-D-glucono-1,5-lactone + this compound (R04048, EC 1.1.3.-)
  1-Methylnicotinamide + Oxygen + H2O <=> N1-Methyl-4-pyridone-5-carboxamide + this compound + H+ (R04085, EC 1.2.3.1)
  Coproporphyrinogen III + 3 Oxygen <=> Coproporphyrin III + 3 this compound (R04178, EC 1.3.3.15)
  cis-4-Hydroxy-D-proline + Oxygen <=> 1-Pyrroline-4-hydroxy-2-carboxylate + this compound (R04221, EC 1.4.3.3)
  Protein lysine + H2O + Oxygen <=> [Protein]-(S)-2-amino-6-oxohexanoate + Ammonia + this compound (R04239, EC 1.4.3.13)
  2-Aminoethylphosphonate + this compound <=> Ethanolamine + Orthophosphate (R04248, EC 4.99.1.-)
  Dopamine + H2O + Oxygen <=> 3,4-Dihydroxyphenylacetaldehyde + Ammonia + this compound (R04300, EC 1.4.3.21, 1.4.3.4)
  1,2-Bis(3,4-dimethoxyphenyl)propane-1,3-diol + this compound <=> Veratraldehyde + 1-(3,4-Dimethoxyphenyl)ethane-1,2-diol + H2O (R04461, EC 1.11.1.14)
  N-Methylhistamine + H2O + Oxygen <=> Methylimidazole acetaldehyde + Ammonia + this compound (R04674, EC 1.4.3.22, 1.4.3.4)
  Dihydrosanguinarine + Oxygen + H+ <=> Sanguinarine + this compound (R04703, EC 1.3.3.8, 1.5.3.12)
  Dihydrochelirubine + Oxygen + H+ <=> Chelirubine + this compound (R04706, EC 1.5.3.12)
  Dihydromacarpine + Oxygen + H+ <=> Macarpine + this compound (R04768, EC 1.5.3.12)
  3-Methoxytyramine + H2O + Oxygen <=> 3-Methoxy-4-hydroxyphenylacetaldehyde + this compound + Ammonia (R04890, EC 1.4.3.4)
  L-Normetanephrine + H2O + Oxygen <=> 3-Methoxy-4-hydroxyphenylglycolaldehyde + Ammonia + this compound (R04893, EC 1.4.3.4)
  L-Metanephrine + H2O + Oxygen <=> 3-Methoxy-4-hydroxyphenylglycolaldehyde + this compound + Methylamine (R04894, EC 1.4.3.4)
  5-Hydroxyindoleacetaldehyde + Oxygen + H2O <=> 5-Hydroxyindoleacetate + this compound (R04904, EC 1.2.3.1)
  3-Hydroxykynurenamine + Oxygen <=> 4,8-Dihydroxyquinoline + Ammonia + this compound (R04907, EC 1.4.3.4)
  5-Hydroxykynurenamine + H2O + Oxygen <=> 4,6-Dihydroxyquinoline + Ammonia + this compound + H2O (R04908, EC 1.4.3.4)
  L-Tryptophan + Oxygen <=> alpha,beta-Didehydrotryptophan + this compound (R05317, EC 1.3.3.10)
  N-Methylputrescine + Oxygen + H2O <=> 4-Methylaminobutanal + this compound + Ammonia (R05334, EC 1.4.3.22)
  Adenosine + 2 Oxygen + H2O <=> 9-Riburonosyladenine + 2 this compound (R05695, EC 1.1.3.39)
  Adenosine + Oxygen <=> 5'-Dehydroadenosine + this compound (R05696, EC 1.1.3.39)
  5'-Dehydroadenosine + Oxygen + H2O <=> 9-Riburonosyladenine + this compound (R05697, EC 1.1.3.39)
  Mannitol + Oxygen <=> D-Mannose + this compound (R05698, EC 1.1.3.40)
  Reduced rubredoxin + Superoxide + 2 H+ <=> Oxidized rubredoxin + this compound (R05743, EC 1.15.1.2)
  D-Alanine + H2O + Oxygen <=> Pyruvate + Ammonia + this compound (R05861, EC 1.4.3.19, 1.4.3.3)
  Sarcosine + H2O + Oxygen <=> Glyoxylate + Methylamine + this compound (R05862, EC 1.4.3.19)
  N-Ethylglycine + H2O + Oxygen <=> Glyoxylate + Ethylamine + this compound (R05863, EC 1.4.3.19)
  alpha-Amino acid + H2O + Oxygen <=> 2-Oxo acid + Ammonia + this compound (R06124, EC 1.4.3.1, 1.4.3.11)
  Methylamine + Oxygen + H2O <=> Formaldehyde + Ammonia + this compound (R06154, EC 1.4.3.21)
  Cellobiose + Oxygen <=> G10590 + this compound (R06244, EC 1.1.99.18)
  (S)-4-Hydroxymandelate + Oxygen <=> 4-Hydroxyphenylglyoxylate + this compound (R06633, EC 1.1.3.46)
  Cadaverine + H2O + Oxygen <=> 5-Aminopentanal + Ammonia + this compound (R06740, EC 1.4.3.21)
  3-Formylsalicylic acid + Oxygen + H2O <=> 2-Hydroxyisophthalic acid + this compound (R06924, EC 1.2.3.-)
  Abscisic aldehyde + H2O + Oxygen <=> Abscisate + this compound (R06957, EC 1.2.3.14)
  L-2-Hydroxyphytanate + Oxygen <=> 2-Oxophytanate + this compound (R07151, EC 1.1.3.27)
  Xylitol + Oxygen <=> D-Xylose + this compound (R07152, EC 1.1.3.41)
  (R)-6-Hydroxynicotine + H2O + Oxygen <=> 6-Hydroxypseudooxynicotine + this compound (R07170, EC 1.5.3.6)
  NADH + H+ + Oxygen <=> NAD+ + this compound (R07171, EC 1.6.3.1, 1.6.3.3)
  NADPH + H+ + Oxygen <=> NADP+ + this compound (R07172, EC 1.6.3.1)
  6-Hydroxynicotinate + H2O + Oxygen <=> 2,6-Dihydroxynicotinate + this compound (R07221, EC 1.17.3.3)
  6-(2-Amino-2-carboxyethyl)-7,8-dioxo-1,2,3,4,7,8-hexahydroquinoline-2,4-dicarboxylate + 3 Oxygen <=> PQQ + 2 this compound + 2 H2O (R07353, EC 1.3.3.11)
  Prenyl-L-cysteine + Oxygen + H2O <=> Prenal + L-Cysteine + this compound (R07360, EC 1.8.3.5)
  Cephalosporin C + H2O + Oxygen <=> (7R)-7-(5-Carboxy-5-oxopentanoyl)aminocephalosporinate + Ammonia + this compound (R07400, EC 1.4.3.3)
  (7R)-7-(5-Carboxy-5-oxopentanoyl)aminocephalosporinate + this compound <=> (7R)-7-(4-Carboxybutanamido)cephalosporanate + CO2 + H2O (R07401)
  gamma-L-Glutamylputrescine + H2O + Oxygen <=> gamma-Glutamyl-gamma-aminobutyraldehyde + Ammonia + this compound (R07415, EC 1.4.3.-)
  Glycine + Oxygen <=> Iminoglycine + this compound (R07463, EC 1.4.3.19)
  L-Lysine + Oxygen + H2O <=> L-2-Aminoadipate 6-semialdehyde + this compound + Ammonia (R07598, EC 1.4.3.20)
  Reactive black 5 + this compound <=> Oxidized reactive black 5 + 2 H2O (R07612, EC 1.11.1.16)
  (6Z,9Z,12Z,15Z,18Z,21Z)-Tetracosahexaenoyl-CoA + Oxygen <=> (2E,6Z,9Z,12Z,15Z,18Z,21Z)-Tetracosaheptaenoyl-CoA + this compound (R07934, EC 1.3.3.6)
  1-Methylxanthine + H2O + Oxygen <=> 1-Methyluric acid + this compound (R07942, EC 1.17.3.2)
  2 2,3,6-Trihydroxypyridine + 2 Oxygen <=> Blue pigment + 2 this compound (R07948)
  (6Z,9Z,12Z,15Z,18Z)-Tetracosapentaenoyl-CoA + Oxygen <=> (2E,6Z,9Z,12Z,15Z,18Z)-Tetracosahexaenoyl-CoA + this compound (R07950, EC 1.3.3.6)
  1,7-Dimethylxanthine + Oxygen + H2O <=> 1,7-Dimethyluric acid + this compound (R07977, EC 1.17.3.2)
  Theobromine + H2O + Oxygen <=> 3,7-Dimethyluric acid + this compound (R07978, EC 1.17.3.2)
  7-Methylxanthine + Oxygen + H2O <=> 7-Methyluric acid + this compound (R07979, EC 1.17.3.2)
  1,3,7-Trimethyluric acid + Oxygen + 2 H2O <=> 3,6,8-Trimethylallantoin + CO2 + this compound (R07981, EC 1.7.3.3)
  Betaine aldehyde + Oxygen + H2O <=> Betaine + this compound (R08211, EC 1.1.3.17)
  Choline + 2 Oxygen + H2O <=> Betaine + 2 this compound (R08212, EC 1.1.3.17)
  6-Mercaptopurine + 2 H2O + 2 Oxygen <=> 6-Thiourate + 2 this compound (R08235, EC 1.17.3.2)
  Citalopram + Oxygen + H2O <=> Citalopram aldehyde + Dimethylamine + this compound (R08346, EC 1.4.3.4)
  Demethylcitalopram + Oxygen + H2O <=> Citalopram aldehyde + Methylamine + this compound (R08347, EC 1.4.3.4)
  Didemethylcitalopram + H2O + Oxygen <=> Citalopram aldehyde + Ammonia + this compound (R08348, EC 1.4.3.4)
  Citalopram aldehyde + H2O + Oxygen <=> Citalopram propionic acid + this compound (R08349, EC 1.2.3.1)
  9-cis-Retinal + Oxygen + H2O <=> 9-cis-Retinoic acid + this compound (R08384, EC 1.2.3.1)
  1-Methylnicotinamide + Oxygen + H2O <=> N1-Methyl-2-pyridone-5-carboxamide + this compound + H+ (R08408, EC 1.2.3.1)
  [Thyroglobulin]-3,5-diiodo-L-tyrosine + [Thyroglobulin]-3-iodo-L-tyrosine + this compound <=> Thyroglobulin triiodothyronine + Thyroglobulin dehydroalanine + 2 H2O (R08522, EC 1.11.1.8)
  2 [Thyroglobulin]-3,5-diiodo-L-tyrosine + this compound <=> [Thyroglobulin]-L-thyroxine + Thyroglobulin dehydroalanine + 2 H2O (R08523, EC 1.11.1.8)
  tRNA containing 5-carboxymethylaminomethyl-2-thiouridine + Oxygen + H2O <=> tRNA containing 5-(aminomethyl)-2-thiouridine + Glyoxylate + this compound (R08702, EC 1.5.3.-)
  Tetrahydropalmatine + 2 Oxygen + H+ <=> Palmatine + 2 this compound (R08795, EC 1.3.3.8)
  (S)-2-Hydroxypropylphosphonate + this compound <=> Fosfomycin + 2 H2O (R08863, EC 1.11.1.23)
  Paromamine + Oxygen <=> 6'-Dehydro-6'-oxoparomamine + this compound (R08896, EC 1.1.3.43)
  6'''-Deamino-6'''-hydroxyneomycin C + Oxygen <=> 6'''-Deamino-6'''-oxoneomycin C + this compound (R08902, EC 1.1.3.44)
  N1-Acetylspermidine + Oxygen + H2O <=> Putrescine + 3-Acetamidopropanal + this compound (R09074, EC 1.5.3.13, 1.5.3.17)
  N8-Acetylspermidine + Oxygen + H2O <=> 1,3-Diaminopropane + N4-Acetylaminobutanal + this compound (R09075, EC 1.5.3.15)
  Spermine + Oxygen + H2O <=> Spermidine + 3-Aminopropanal + this compound (R09076, EC 1.5.3.16, 1.5.3.17)
  Spermidine + Oxygen + H2O <=> Putrescine + 3-Aminopropanal + this compound (R09077, EC 1.5.3.17)
  Aclacinomycin N + Oxygen <=> Aclacinomycin A + this compound (R09334, EC 1.1.3.45)
  Aclacinomycin A + Oxygen <=> Aclacinomycin Y + this compound (R09335, EC 1.3.3.14)
  N6-(L-1,3-Dicarboxypropyl)-L-lysine + H2O + Oxygen <=> L-2-Aminoadipate 6-semialdehyde + L-Glutamate + this compound (R09495, EC 1.5.3.18)
  Alkane + Hydrobromic acid + this compound <=> RBr + 2 H2O (R09505, EC 1.11.1.18)
  Alkane + this compound <=> ROH + H2O (R09507, EC 1.11.2.1)
  2 Ascorbate + this compound <=> 2 Monodehydroascorbate + 2 H2O (R09540, EC 1.11.1.11)
  7-Chloro-L-tryptophan + Oxygen <=> 2-Imino-3-(7-chloroindol-3-yl)propanoate + this compound (R09560, EC 1.4.3.23)
  Farnesylcysteine + Oxygen + H2O <=> 2-trans,6-trans-Farnesal + L-Cysteine + this compound (R09562, EC 1.8.3.5, 1.8.3.6)
  2 Glutathione amide + this compound <=> Glutathione amide disulfide + 2 H2O (R09563, EC 1.11.1.17)
  Cl- + this compound + H+ <=> Hypochlorous acid + H2O (R09564, EC 1.11.2.2)
  Fatty acid + this compound <=> alpha-Hydroxy fatty acid + H2O (R09740, EC 1.11.2.4)
  Fatty acid + this compound <=> 3-Hydroxy fatty acid + H2O (R09741, EC 1.11.2.4)
  Prosolanapyrone II + Oxygen <=> Prosolanapyrone III + this compound (R09807, EC 1.1.3.42)
  L-Gulono-1,4-lactone + Oxygen <=> Ascorbate + this compound (R10053, EC 1.1.3.8)
  4-Methylaminobutyrate + Oxygen + H2O <=> Succinate semialdehyde + Methylamine + this compound (R10101, EC 1.5.3.21)
  4-Methylaminobutyrate + Oxygen + H2O <=> 4-Aminobutanoate + Formaldehyde + this compound (R10102, EC 1.5.3.19)
  Cannabigerolate + Oxygen <=> Cannabidiolic acid + this compound (R10160, EC 1.21.3.8)
  2'-Deamino-2'-hydroxyparomamine + Oxygen <=> 2'-Deamino-2'-hydroxy-6'-dehydroparomamine + this compound (R10207, EC 1.1.3.-)
  Furfural + H2O + Oxygen <=> 2-Furoate + this compound (R10212)
  5-Hydroxymethyl-2-furaldehyde + H2O + Oxygen <=> 5-Hydroxymethyl-2-furoate + this compound (R10216)
  Cyclo(L-leucyl-L-phenylalanyl) + Oxygen <=> Cyclo[(Z)-alpha,beta-didehydrophenylalanyl-L-leucyl] + this compound (R10327, EC 1.3.3.13)
  Cyclo[(Z)-alpha,beta-didehydrophenylalanyl-L-leucyl] + Oxygen <=> Albonoursin + this compound (R10328, EC 1.3.3.13)
  Cyclo(L-leucyl-L-phenylalanyl) + 2 Oxygen <=> Albonoursin + 2 this compound (R10329, EC 1.3.3.13)
  Nitroalkane + H2O + Oxygen <=> Aldehyde + Nitrite + this compound (R10388, EC 1.7.3.1)
  Nitroalkane + H2O + Oxygen <=> Ketone + Nitrite + this compound (R10389, EC 1.7.3.1)
  alpha-NADH + H+ + Oxygen <=> NAD+ + this compound (R10635, EC 1.6.3.5)
  alpha-NADPH + H+ + Oxygen <=> NADP+ + this compound (R10636, EC 1.6.3.5)
  3-Methyl-L-tyrosine + this compound <=> 3-Hydroxy-5-methyl-L-tyrosine + H2O (R10721, EC 1.11.2.5)
  5-Hydroxymethyl-2-furaldehyde + Oxygen <=> Furan-2,5-dicarbaldehyde + this compound (R10853, EC 1.1.3.47)
  5-(Dihydroxymethyl)furan-2-carbaldehyde + Oxygen <=> 5-Formyl-2-furoate + this compound (R10855, EC 1.1.3.47)
  5-(Dihydroxymethyl)furan-2-carboxylate + Oxygen <=> 2,5-Furandicarboxylate + this compound (R10857, EC 1.1.3.47)
  5-Hydroxymethyl-2-furaldehyde + 3 Oxygen + 2 H2O <=> 2,5-Furandicarboxylate + 3 this compound (R10858, EC 1.1.3.47)
  Reactive Blue 5 + 2 this compound <=> Phthalate + 2,2'-Disulfonyl azobenzene + 3-[(4-Amino-6-chloro-1,3,5-triazin-2-yl)amino]benzenesulfonate + 2 H2O (R10915, EC 1.11.1.19)
  (S)-6-Hydroxynicotine + Oxygen <=> 5-(N-Methyl-4,5-dihydro-1H-pyrrol-2-yl)pyridin-2-ol + this compound (R11048, EC 1.5.3.5)
  (R)-6-Hydroxynicotine + Oxygen <=> 5-(N-Methyl-4,5-dihydro-1H-pyrrol-2-yl)pyridin-2-ol + this compound (R11050, EC 1.5.3.6)
  L-Tryptophan + Oxygen <=> IPA imine + this compound (R11119, EC 1.4.3.-)
  Kanamycin X + Oxygen <=> 6'-Oxokanamycin X + this compound (R11267, EC 1.1.3.-)
  Kanamycin C + Oxygen <=> 6'-Oxokanamycin C + this compound (R11268, EC 1.1.3.-)
  Lividamine + Oxygen <=> 6'-Oxolividamine + this compound (R11273, EC 1.1.3.-)
  6'''-Deamino-6'''-hydroxyparomomycin II + Oxygen <=> 6'''-Deamino-6'''-oxoparomomycin II + this compound (R11284, EC 1.1.3.-)
  Glyoxal + H2O + Oxygen <=> Glyoxylate + this compound (R11351, EC 1.2.3.15)
  Methylglyoxal + H2O + Oxygen <=> Pyruvate + this compound (R11352, EC 1.2.3.15)
  RCH2NHR' + H2O + Oxygen <=> Aldehyde + R'NH2 + this compound (R11354, EC 1.4.3.4)
  Mandelonitrile + Oxygen <=> Benzoyl cyanide + this compound (R11380, EC 1.1.3.49)
  (2E,6E)-Farnesol + Oxygen <=> 2-trans,6-trans-Farnesal + this compound (R11381, EC 1.1.3.-)
  3-Deoxy-D-manno-octulosonate + Oxygen <=> 8-Dehydro-3-deoxy-D-manno-octulosonate + this compound (R11394, EC 1.1.3.48)
  (1R,6R)-1,4,5,5a,6,9-Hexahydrophenazine-1,6-dicarboxylate + Oxygen <=> (1R,10aS)-1,4,10,10a-Tetrahydrophenazine-1,6-dicarboxylate + this compound (R11489, EC 1.10.3.16)
  (1R,10aS)-1,4,10,10a-Tetrahydrophenazine-1,6-dicarboxylate + Oxygen <=> (5aS)-5,5a-Dihydrophenazine-1,6-dicarboxylate + this compound (R11490, EC 1.10.3.16)
  (1R,10aS)-1,4,10,10a-Tetrahydrophenazine-1-carboxylate + Oxygen <=> (10aS)-10,10a-Dihydrophenazine-1-carboxylate + this compound (R11491, EC 1.10.3.16)
  (1R)-1,4,5,10-Tetrahydrophenazine-1-carboxylate + Oxygen <=> 5,10-Dihydrophenazine-1-carboxylate + this compound (R11492, EC 1.10.3.16)
  1-(3,4-Dimethoxyphenyl)-2-(2-methoxyphenoxy)propane-1,3-diol + this compound <=> Veratraldehyde + o-Methoxyphenol + Glycolaldehyde + H2O (R11501, EC 1.11.1.14)
  2 (3,4-Dimethoxyphenyl)methanol + this compound <=> 2 (3,4-Dimethoxyphenyl)methanol radical + 2 H2O (R11502, EC 1.11.1.14)
  1-(4-Hydroxy-3-methoxyphenyl)-2-(2-methoxyphenoxy)propane-1,3-diol + this compound <=> 4-Hydroxy-3-methoxy-benzaldehyde + o-Methoxyphenol + Glycolaldehyde + H2O (R11503, EC 1.11.1.16)
  1,2-Dihydro-beta-NAD + H+ + Oxygen <=> NAD+ + this compound (R11504, EC 1.6.3.5)
  1,6-Dihydro-beta-NAD + H+ + Oxygen <=> NAD+ + this compound (R11505, EC 1.6.3.5)
  Fe-coproporphyrin III + 2 this compound <=> Heme + 2 CO2 + 4 H2O (R11522, EC 1.3.98.5)
  (1R,6R)-1,4,5,5a,6,9-Hexahydrophenazine-1,6-dicarboxylate + Oxygen <=> (1R,10aS)-1,4,10,10a-Tetrahydrophenazine-1-carboxylate + this compound + CO2 (R11570)
  (1R)-1,4,5,10-Tetrahydrophenazine-1-carboxylate + Oxygen <=> 5,10-Dihydrophenazine + this compound + CO2 (R11572)
  5,10-Dihydrophenazine + Oxygen <=> Phenazine + this compound (R11573)
  5,10-Dihydrophenazine-1,6-dicarboxylate + Oxygen <=> Phenazine-1,6-dicarboxylic acid + this compound (R11575)
  5,10-Dihydrophenazine-1-carboxylate + Oxygen <=> Phenazine-1-carboxylate + this compound (R11577)
  L-Arginine + H2O + Oxygen <=> 5-Guanidino-2-oxopentanoate + Ammonia + this compound (R11604, EC 1.4.3.25)
  Alditol + Oxygen <=> Aldose + this compound (R11618, EC 1.1.3.41)
  D-Sorbitol + Oxygen <=> alpha-D-Glucose + this compound (R11620, EC 1.1.3.41)
  (S)-Tetrahydropapaverine + 2 Oxygen <=> Papaverine + 2 this compound (R11748, EC 1.3.3.8)
  Isoniazid + this compound <=> Isonicotinoyl radical + Diimine + 2 H2O (R11906, EC 1.11.1.21, 1.11.2.2)
  3,4-Dihydroxy-L-phenylalanine + Oxygen + H2O <=> 3,4-Dihydroxyphenylacetaldehyde + CO2 + Ammonia + this compound (R11916, EC 4.1.1.107)
  L-Tyrosine + Oxygen + H2O <=> 4-Hydroxyphenylacetaldehyde + CO2 + Ammonia + this compound (R11917, EC 4.1.1.108)
  L-Phenylalanine + Oxygen + H2O <=> Phenylacetaldehyde + CO2 + Ammonia + this compound (R11918, EC 4.1.1.109)
  (S)-Lactate + Oxygen <=> Pyruvate + this compound (R11996, EC 1.1.3.2)
  Cannabigerolate + Oxygen <=> Delta9-Tetrahydrocannabinolate + this compound (R12101, EC 1.21.3.7)
  Propanoyl-CoA + Oxygen <=> Propenoyl-CoA + this compound (R12356, EC 1.3.3.6)
  Fumiquinazoline A + Oxygen <=> Fumiquinazoline C + this compound (R12420, EC 1.5.3.-)
  Fe-coproporphyrin III + this compound <=> Harderoheme III + CO2 + 2 H2O (R12454, EC 1.3.98.5)
  Harderoheme III + this compound <=> Heme + CO2 + 2 H2O (R12455, EC 1.3.98.5)
  L-Tyrosine + this compound <=> 3,4-Dihydroxy-L-phenylalanine + H2O (R12611, EC 1.11.2.6)
  3-Amino-5-[(4-hydroxyphenyl)methyl]-4,4-dimethylpyrrolidin-2-one + Oxygen + H2O <=> 5-[(4-Hydroxyphenyl)methyl]-4,4-dimethylpyrrolidine-2,3-dione + Ammonia + this compound (R12684, EC 1.4.3.26)
  3-Amino-5-[(4-hydroxyphenyl)methyl]-4,4-dimethylpyrrolidin-2-one + Oxygen <=> 5-[(4-Hydroxyphenyl)methyl]-3-imino-4,4-dimethylpyrrolidin-2-one + this compound (R12685, EC 1.4.3.26)
  Benzylmalonyl-CoA + Oxygen <=> (E)-Cinnamoyl-CoA + CO2 + this compound (R12966, EC 1.3.3.17)
  Sarcosine + Tetrahydrofolate + Oxygen <=> Glycine + 5,10-Methylenetetrahydrofolate + this compound (R12967, EC 1.5.3.24)
  N-Acetyl-D-glucosamine + Oxygen <=> N-Acetyl-D-glucosamino-1,5-lactone + this compound (R12973, EC 1.1.3.29)
  N-Acetyl-D-galactosamine + Oxygen + H2O <=> N-acetyl-D-galactosaminate + this compound (R12975, EC 1.1.3.29)
  N-Acetyl-D-galactosamine + Oxygen <=> N-Acetyl-D-galactosamino-1,5-lactone + this compound (R12976, EC 1.1.3.29)
  Adenine + H2O + Oxygen <=> 8-Hydroxyadenine + this compound (R12989, EC 1.17.3.2)
  8-Hydroxyadenine + H2O + Oxygen <=> 2,8-Dihydroxyadenine + this compound (R12990, EC 1.17.3.2)
  N-(1-Deoxy-D-fructos-1-yl)amine + Oxygen <=> 2-[(3S,4R,5R)-3,4,5,6-Tetrahydroxy-2-oxohexylidene]amine + this compound (R13024, EC 1.5.3.25)
  N-(1-Deoxy-D-fructos-1-yl)amine + Oxygen + H2O <=> D-Glucosone + Amine + this compound (R13026, EC 1.5.3.25)
  N-(1-Deoxy-D-fructos-1-yl)amine + Oxygen + H2O <=> (1-Deoxy-D-fructos-1-yl)amine + Aldehyde + this compound (R13027, EC 1.5.3.26)
  Carminate + Oxygen <=> 3'-Dehydrocarminate + this compound (R13033, EC 1.1.3.50)
  sym-Homospermidine + Oxygen + H+ <=> N-(4-Aminobutylpyrrolinium) ion + this compound + Ammonia (R13138, EC 1.4.3.27)
  N-(4-Aminobutylpyrrolinium) ion + Oxygen + H2O <=> N-(4-Oxobutylpyrrolinium) ion + Ammonia + this compound (R13139, EC 1.4.3.27)
  sym-Homospermidine + 2 Oxygen + H2O <=> 1-Formylpyrrolizidine + 2 this compound + 2 Ammonia (R13141, EC 1.4.3.27)
  2 Fe2+ + Oxygen + 4 H2O <=> 2 Iron(III) oxide-hydroxide + 4 H+ + this compound (R13251, EC 1.16.3.2)
  2 Fe2+ + this compound + 2 H2O <=> 2 Iron(III) oxide-hydroxide + 4 H+ (R13252, EC 1.16.3.2)
  4-Oxocyclohexanecarboxylate + Oxygen <=> 4-Oxocyclohex-2-ene-1-carboxylate + this compound (R13285, EC 1.17.3.5)
  Stemmadenine acetate + Oxygen <=> Precondylocarpine acetate + this compound (R13344, EC 1.21.3.11)
  N-Monomethyl-2-aminoethylphosphonate + Oxygen + H2O <=> Phosphonoacetaldehyde + Methylamine + this compound (R13384, EC 1.5.3.27)
  2-Aminoethylphosphonate + Oxygen + H2O <=> Phosphonoacetaldehyde + Ammonia + this compound (R13389, EC 1.5.3.27)
  2 (R)-Torosachrysone + this compound <=> Phlegmacin + 2 H2O (R13491, EC 1.11.2.7)
  L-Tryptophan + this compound <=> 5-Hydroxy-L-tryptophan + H2O (R13492, EC 1.11.2.8)

## Pathways
  Glyoxylate and dicarboxylate metabolism (map00630)
  Biosynthesis of secondary metabolites (map01110)
  Two-component system (map02020)
  cGMP-PKG signaling pathway (map04022)
  Apoptosis (map04210)
  Ferroptosis (map04216)
  Necroptosis (map04217)
  Cellular senescence (map04218)
  Osteoclast differentiation (map04380)
  Neutrophil extracellular trap formation (map04613)
  Toll and Imd signaling pathway (map04624)
  C-type lectin receptor signaling pathway (map04625)
  Plant-pathogen interaction (map04626)
  Leukocyte transendothelial migration (map04670)
  Thyroid hormone synthesis (map04918)
  Type I diabetes mellitus (map04940)
  Alzheimer disease (map05010)
  Parkinson disease (map05012)
  Amyotrophic lateral sclerosis (map05014)
  Prion disease (map05020)
  Pathways of neurodegeneration - multiple diseases (map05022)
  Cocaine addiction (map05030)
  Amphetamine addiction (map05031)
  Alcoholism (map05034)
  Amoebiasis (map05146)
  Influenza A (map05164)
  Human T-cell leukemia virus 1 infection (map05166)
  Coronavirus disease - COVID-19 (map05171)
  Pathways in cancer (map05200)
  Chemical carcinogenesis - DNA adducts (map05204)
  Chemical carcinogenesis - reactive oxygen species (map05208)
  Hepatocellular carcinoma (map05225)
  Systemic lupus erythematosus (map05322)
  Diabetic cardiomyopathy (map05415)
  Lipid and atherosclerosis (map05417)

## Modules
  Photorespiration (M00532)

## Networks
  SARS coronavirus 2 (SARS-CoV-2) (nt06171)
  KEAP1-NRF2 signaling (cancer) (nt06226)
  CYP-mediated ROS formation (cancer) (nt06251)
  Hepatocellular carcinoma (nt06263)
  TRH-TSH-TH signaling (nt06322)
  Parkinson disease (nt06463)
  Prion disease (nt06465)

Name of this compound: Hydrogen peroxide
KEGG compound C00027
Also called: H2O2; Oxydol

## Comment
  Same as: D00008

## Cross-references
  CAS: 7722-84-1
  PubChem: 3329
  ChEBI: 16240
  PDB-CCD: PEO[PDBj]
  J-GLOBAL: J98.262H
